Mir669a-10 (MGI:MGI:4834293)
GO-CAM causal activity model. Organism: Mus musculus.

Annotated activities:
- Mir669a-10 acts causally upstream of or within negative regulation of skeletal muscle cell differentiation [direct assay: PMID 21708977]